Data on one enzyme class from the literature (BRENDA)
Reaction: 4 S-adenosyl-L-methionine + adenine1779/adenine1780 in 18S rRNA = 4 S-adenosyl-L-homocysteine + N6-dimethyladenine1779/N6-dimethyladenine1780 in 18S rRNA
Natural substrates and products in Saccharomyces cerevisiae: 4 S-adenosyl-L-methionine + adenine1779/adenine1780 in 18S rRNA -> 4 S-adenosyl-L-homocysteine + N6-dimethyladenine1779/N6-dimethyladenine1780 in 18S rRNA (Dim1p is required for pre-ribosomal RNA processing) [Lafontaine 1995]; 4 S-adenosyl-L-methionine + adenine1779/adenine1780 in 18S rRNA -> 4 S-adenosyl-L-homocysteine + N6-dimethyladenosine1779/N6-dimethyladenosine1780 in 18S rRNA (neither the bacterial nor the archaeal ortholog could complement for the eukaryotic Dim1. This might be related to the secondary, non-methyltransferase function that Dim1 is known to play in eukaryotic ribosomal maturation) [Pulicherla 2009]; 4 S-adenosyl-L-methionine + adenine1779/adenine1780 in 18S rRNA -> 4 S-adenosyl-L-homocysteine + N6-dimethyladenosine1779/N6-dimethyladenine1780 in 18S rRNA (isolation of mutations that uncouple the enzymatic function of Dim1p in methylation from its involvement in prerRNA processing) [Lafontaine 1998]
Substrates and products in Saccharomyces cerevisiae: 4 S-adenosyl-L-methionine + adenine1779/adenine1780 in 18S rRNA -> 4 S-adenosyl-L-homocysteine + N6-dimethyladenine1779/N6-dimethyladenine1780 in 18S rRNA (presence of the 6-dimethyladenine1779/6-dimethyladenine1780 is detected by primer extension) [Lafontaine 1995]; 4 S-adenosyl-L-methionine + adenine1779/1780 in 18S rRNA -> 4 S-adenosyl-L-homocysteine + N6-dimethyladenine1779/N6-dimethyladenine1780 in 18S rRNA [Pulicherla 2009, O'Farrell 2006]; 4 S-adenosyl-L-methionine + adenine1779/adenine1780 in 18S rRNA -> 4 S-adenosyl-L-homocysteine + N6-dimethyladenine1779/N6-dimethyladenine1780 in 18S rRNA [Lafontaine 1998]; the enzyme catalyzed methylation of Escherichia coli 30S ribosomes. The enzyme produces a mixture of N6-methyladenine and 6-dimethyladenine (1.4 times as much N6-methyladenine as N6-dimethyladenine). 80% of the potential sites are methylated after 2 h. Under the assay conditions, ScDim1 releases the N6-methyladenine intermediate, which is subsequently converted to the N6-dimethyladenine product after an additional binding event [O'Farrell 2006]
Function in Saccharomyces cerevisiae: malfunction (a conditional GAL1O::diml strain is constructed to allow the depletion of Dimlp from the cell. During depletion, dimethylation of the pre-rRNA is progressively inhibited and pre-rRNA processing at cleavage sites A1 and A2 is concomitantly lost. In consequence, the mature 18s rRNA and its 20s precursor drastically underaccumulate. This has the effect of preventing the synthesis of nonmethylated rRNA) [Lafontaine 1995]; physiological function (DIM1 is involved in pre-rRNA processing) [Lafontaine 1995]; malfunction (disruption of DIM1 is lethal) [Lafontaine 1994]; malfunction (neither the bacterial nor the archaeal ortholog could complement for the eukaryotic Dim1. This might be related to the secondary, non-methyltransferase function that Dim1 is known to play in eukaryotic ribosomal maturation) [Pulicherla 2009]; malfunction (isolation of mutations that uncouple the enzymatic function of Dim1p in methylation from its involvement in prerRNA processing) [Lafontaine 1998]
Localisation in Saccharomyces cerevisiae: processome (Dim1 in eukaryotic organisms is an essential member of the processome, a multifactor assembly that does not exist in bacteria) [Pulicherla 2009]; nucleolus [Lafontaine 1998]; nucleus [Lafontaine 1998]
Variants in Saccharomyces cerevisiae: E85A (the altered protein is able to complement for Dim1 but yields a protein with no catalytic activity as determined by primer extension of 18S rRNA. The expected primer extension stops at 1779 and 1780 are missing in rRNA extracted from the strain expressing catalytically inactive ScDim1. The single mutant shows no change in growth rate of yeast at 18, 25, 30, and 37°C) [Pulicherla 2009]; to delineate regions of the eukaryotic Dim1 critical to its function, KsgA/Dim1 chimeras are created and tested. Construction of six chimeras that result from swapping the two domains of Saccharomyces cerevisiae Dim1, Escherichia coli KsgA, and Methanocaldococcus jannaschii Dim1. Of the chimeras, only one constructed with the N-terminal domain from eukaryotic Dim1 and the C-terminal domain from archaeal Dim1 is able to complement for the eukaryotic Dim1, suggesting that eukaryotic-specific Dim1 function resides in the N-terminal domain, where few structural differences are observed between members of the KsgA/Dim1 family [Pulicherla 2009]
Subunits in Saccharomyces cerevisiae: x * 35927, calculated from sequence [Lafontaine 1994]
Molecular weight in Saccharomyces cerevisiae: 35927 Da (x * 35927, calculated from sequence) [Lafontaine 1994]
Cloning in Saccharomyces cerevisiae: Dim1 complements heterologously for ksgA- mutation in Escherichia coli, demonstrating functional equivalence of the two proteins [Lafontaine 1994]; to delineate regions of the eukaryotic Dim1 critical to its function, KsgA/Dim1 chimeras are created and tested. Construction of six chimeras that result from swapping the two domains of Saccharomyces cerevisiae Dim1, Escherichia coli KsgA, and Methanocaldococcus jannaschii Dim1. Of the chimeras, only one constructed with the N-terminal domain from eukaryotic Dim1 and the C-terminal domain from archaeal Dim1 is able to complement for the eukaryotic Dim1 [Pulicherla 2009]
Subunits in Kluyveromyces lactis: x * 36300, calculated from sequence [Housen 1997]
Molecular weight in Kluyveromyces lactis: 36300 Da (x * 36300, calculated from sequence) [Housen 1997]

Enzyme: EC 2.1.1.183: 18S rRNA (adenine1779-N6/adenine1780-N6)-dimethyltransferase.
Class: Transferases > Transferring one-carbon groups > Methyltransferases
Synonyms: 18S rRNA dimethylase Dim1p, DIM1, Dim1p, KIDIM1, m2(6)A dimethylase, ScDim1
Protein in Saccharomyces cerevisiae: C7GSG6 [Lafontaine 1995, Lafontaine 1994, Pulicherla 2009, Lafontaine 1998, O'Farrell 2006]
Names used in Saccharomyces cerevisiae: 18S rRNA dimethylase Dim1p [Lafontaine 1995, Lafontaine 1998]; Dim1p [Lafontaine 1995, Lafontaine 1998]; DIM1 [Lafontaine 1994]; ScDim1 [Pulicherla 2009, O'Farrell 2006]
Protein in Kluyveromyces lactis: DIM1 (P78697) [Housen 1997]
Names used in Kluyveromyces lactis: KIDIM1 [Housen 1997]; m2(6)A dimethylase [Housen 1997]

References:
[Lafontaine 1995] Lafontaine, D.; Vandenhaute, J.; Tollervey, D. The 18S rRNA dimethylase Dim1p is required for pre-ribosomal RNA processing in yeast (1995), Genes Dev., 9, 2470-2481.
[Lafontaine 1994] Lafontaine, D.; Delcour, J.; Glasser, A.L.; Desgres, J.; Vandenhaute, J. The DIM1 gene responsible for the conserved m6(2)Am6(2)A dimethylation in the 3'-terminal loop of 18 S rRNA is essential in yeast (1994), J. Mol. Biol., 241, 492-497.
[Pulicherla 2009] Pulicherla, N.; Pogorzala, L.A.; Xu, Z.; O'Farrell, H.C.; Musayev, F.N.; Scarsdale, J.N.; Sia, E.A.; Culver, G.M.; Rife, J.P. Structural and functional divergence within the Dim1/KsgA family of rRNA methyltransferases (2009), J. Mol. Biol., 391, 884-893.
[Lafontaine 1998] Lafontaine, D.L.; Preiss, T.; Tollervey, D. Yeast 18S rRNA dimethylase Dim1p: a quality control mechanism in ribosome synthesis? (1998), Mol. Cell. Biol., 18, 2360-2370.
[O'Farrell 2006] O'Farrell, H.C.; Pulicherla, N.; Desai, P.M.; Rife, J.P. Recognition of a complex substrate by the KsgA/Dim1 family of enzymes has been conserved throughout evolution (2006), RNA, 12, 725-733.
[Housen 1997] Housen, I.; Demonte, D.; Lafontaine, D.; Vandenhaute, J. Cloning and characterization of the KlDIM1 gene from Kluyveromyces lactis encoding the m2(6)A dimethylase of the 18S rRNA (1997), Yeast, 13, 777-781.